Organism: Homo sapiens

Regulation collected from pathway and interaction resources:
- E2F4 (Transcription factor E2F4) regulates transcription of [this gene product] [HTRIdb; PMID 17531812]

Intercellular roles and location: intracellular

Target: TIGD2
Identifier: Q4W5G0
Protein name: Tigger transposable element-derived protein 2